6-methoxy-3-methyl-2-all-trans-heptaprenyl-1,4-benzoquinol (cpd25877) in ModelSEED biochemistry

formula C43H66O3, charge 0, mass 630.0; SMILES COc1cc(O)c(C)c(C/C=C(\C)CC/C=C(\C)CC/C=C(\C)CC/C=C(\C)CC/C=C(\C)CC/C=C(\C)CCC=C(C)C)c1O; InChIKey ROHKDMWQXDHLDY-HOHOQCMASA-N

Synonyms: 2-methoxy-3-methyl-6-all-trans-heptaprenyl-1,4-benzoquinol; 2-methoxy-3-methyl-6-all-trans-heptaprenylhydroquinone; 3-[(2E,6E,10E,14E,18E,22E)-3,7,11,15,19,23,27-heptamethyloctacosa-2,6,10,14,18,22,26-heptaen-1-yl]-5-methoxy-2-methylbenzene-1,4-diol; 6-methoxy-3-methyl-2-heptaprenyl-1,4-benzoquinol

MetaCyc CPD-9859; ChEBI 84530

Formed in:
- S-Adenosyl-L-methionine + 2-methoxy-6-all trans-heptaprenyl-2-methoxy-1,4-benzoquinol <=> S-Adenosyl-homocysteine + H+ + 6-methoxy-3-methyl-2-all-trans-heptaprenyl-1,4-benzoquinol (rxn22109, EC 2.1.1.201)
Consumed in:
- NADPH + O2 + H+ + 6-methoxy-3-methyl-2-all-trans-heptaprenyl-1,4-benzoquinol => H2O + NADP + 2-heptaprenyl-3-methyl-5-hydroxy-6-methoxy-1,4-benzoquinol (rxn25460, EC 1.14.13.-)
- O2 + 6-methoxy-3-methyl-2-all-trans-heptaprenyl-1,4-benzoquinol + Donor-H2 <=> H2O + Acceptor + 2-heptaprenyl-3-methyl-5-hydroxy-6-methoxy-1,4-benzoquinol (rxn43744)